xylan 1,4-beta-xylosidase
KEGG ortholog K15920
Symbol: XYL4
EC: 3.2.1.37

[Reactions catalysed]
  D-Xylose + 1,4-beta-D-Xylan <=> 1,4-beta-D-Xylan + H2O (R01433)

[Pathways]
  Amino sugar and nucleotide sugar metabolism (map00520)
  Metabolic pathways (map01100)

[Functional classification]
  Enzymes > 3. Hydrolases > 3.2  Glycosylases > 3.2.1  Glycosidases, i.e. enzymes that hydrolyse O- and S-glycosyl compounds > 3.2.1.37  xylan 1,4-beta-xylosidase

[Genes in model organisms]
  Arabidopsis thaliana (thale cress): AT3G19620, AT5G09700, BXL3, XYL4
  Oryza sativa japonica (Japanese rice): 4326722, 4337166

[Cross-references]
  GO: 0009044
  CAZy: GH3

[References]
  Minic Z et al. Purification and characterization of enzymes exhibiting beta-D-xylosidase activities in stem tissues of Arabidopsis. Plant Physiol 135:867-78 (2004) doi:10.1104/pp.104.041269
